Reaction: 1-18:2-2-16:1-monogalactosyldiacylglycerol = 18:1-16:1-MGDG
Not balanced or not checked.

The same reaction in each source database:
- ModelSEED: 1-(9Z-octadecenoyl)-2-(7Z-hexadecenoyl)-3-O-beta-D-galactosyl-sn-glycerol, = 2 H+ + 1-(9Z,12Z-octadecadienoyl)-2-(7Z-hexadecenoyl)-3-O-beta-D-galactosyl-sn-glycerol

Names: RXN-8296.c; RXN-8296.d
EC numbers: 1.14.99.-
Source identifiers: ModelSEED rxn24765, ModelSEED rxn24766
MetaNetX MNXR177159
